Category: Mid-trimester stage
Organism: Homo sapiens
Source: UniProt tissue, tissue

Members (2):
- SLC3A2, SLC7A5